The proposed molecular mechanism of KGF-1–induced fibroblast contraction through the TGFB1/Smad pathway
KGF-1 accelerates wound contraction through the TGF-β1/Smad signaling pathway in a double-paracrine manner. Yi Peng, et al. J Biol Chem. 2019 May 24;294(21):8361-8370. PMC6544852, F7

Schematic of the proposed molecular mechanism of KGF-1–induced fibroblast contraction through the TGF-β1/Smad pathway. KGF-1 bound to FGFR2-IIIb on keratinocytes, stimulating active TGF-β1 secretion, which activated the TGF-β1/Smad signaling cascade that enhanced the expression of Col-I and α-SMA in fibroblasts, promoting fibroblast contraction in wound healing.

Text mining of the figure suggests these Homo sapiens genes: TGFB1, SMAD2, SMAD3, SMAD1, SMAD5, SMAD6, SMAD9, SMAD4, SMAD7
